Organism: Pseudomonas aeruginosa PAO1
Location: Cytoplasmic
General function: regulation of transcription, DNA-templated
Specific function: sequence-specific DNA binding transcription factor activity

Gene Ontology:
Component: intracellular
Function: sequence-specific DNA binding transcription factor activity
Process: regulation of transcription, DNA-templated

Protein: probable transcriptional regulator (PA0942)